Coenzyme A biosynthesis in Xanthomonas campestris pv. campestris (strain ATCC 33913 / DSM 3586 / NCPPB 528 / LMG 568 / P 25)

Class: Cofactor biosynthesis

Sub-pathway: CoA from (R)-pantothenate
Step 1 of 5: Type III pantothenate kinase, gene coaX (XCC3937), UniProt Q8P3Y1, EC 2.7.1.33
  (R)-pantothenate + ATP = (R)-4'-phosphopantothenate + ADP + H(+) [RHEA:16373]
  Cofactors: NH4(+), K(+)
  Location: Cytoplasm
  Evidence for the pathway: by sequence model
Step 4 of 5: Phosphopantetheine adenylyltransferase, gene coaD (XCC2391), UniProt Q8P857, EC 2.7.7.3
  (R)-4'-phosphopantetheine + ATP + H(+) = 3'-dephospho-CoA + diphosphate [RHEA:19801]
  Cofactors: Mg(2+)
  Location: Cytoplasm
  Function: Reversibly transfers an adenylyl group from ATP to 4'-phosphopantetheine, yielding dephospho-CoA (dPCoA) and pyrophosphate.
  Evidence for the pathway: by sequence model
Step 5 of 5: Dephospho-CoA kinase, gene coaE (XCC3102), UniProt Q56764, EC 2.7.1.24
  3'-dephospho-CoA + ATP = ADP + CoA + H(+) [RHEA:18245]
  Location: Cytoplasm
  Function: Catalyzes the phosphorylation of the 3'-hydroxyl group of dephosphocoenzyme A to form coenzyme A.
  Evidence for the pathway: by sequence model
